Relations of Homo sapiens AFMID in Recon X, through Pathway Commons
These relations were computed from reaction records, so a cited paper may support only one of the underlying steps.

AFMID catalyses a step that follows the step catalysed by CMAS [PMID 2249689, 8112313, 9689047, 11211935]; QPRT [PMID 422125, 1577759, 2249689, 4288894, 4803836, 8112313 and 2 more]; SLC35A1 [PMID 2249689, 8112313, 9010752, 9644260, 11211935, 12759756].
AFMID catalyses a step that precedes the step catalysed by QPRT [PMID 422125, 1577759, 2249689, 4288894, 4803836, 8112313 and 2 more]; SLC35A1 [PMID 2249689, 8112313, 9010752, 9644260, 11211935, 12759756].
AFMID controls consumption of CMP-N-acetyl-beta-neuraminate(2-) [PMID 2249689, 8112313, 11211935]; CMP-N-glycoloyl-beta-neuraminate(2-) [PMID 2249689, 8112313, 11211935].
AFMID controls production of CMP-N-acetyl-beta-neuraminate(2-) [PMID 2249689, 8112313, 11211935]; CMP-N-glycoloyl-beta-neuraminate(2-) [PMID 2249689, 8112313, 11211935].